# C2y-C8y:O1a+*-*+X:C2x+C5x-C8x+C8y; C5x-C8y:*-*:C2x+C2y+O5x-C8x+C8y+O1a; C5x-C8y:*-*:C2x+C2y+O5x-C8x+C8y+O1a
KEGG reaction class RC03350 (atom-type changes at the reaction centre, the different atoms and the matched atoms)

## Substrate-product pairs
- 2,5-Dichlorohydroquinone / 5-Chloro-2-hydroxy-p-benzoquinone

## Reactions
- 2,5-Dichlorohydroquinone + FADH2 + Oxygen <=> 5-Chloro-2-hydroxy-p-benzoquinone + FAD + H2O + Cl- (R05446)

## Pathways
- Chlorocyclohexane and chlorobenzene degradation (rn00361)
- Metabolic pathways (rn01100)
- Microbial metabolism in diverse environments (rn01120)

## Orthologs
- flavin reductase [EC:1.5.1.37] (K15245)
- chlorophenol-4-monooxygenase [EC:1.14.14.173 1.14.14.-] (K15246)
